RBP95 (SGD:S000000609)
Organism: Saccharomyces cerevisiae S288C
Type: Gene Ontology causal activity model

Other statements:
- RBP95 (located in nucleolus) [PMID 14562095]
- RBP95 (located in nucleus) [PMID 14562095]